MNXR143876: reaction in the MetaNetX namespace

Reaction: UDP (MNXM1102128) + luteolin-7-O-gentiobioside (MNXM530971) = UDP-alpha-D-glucose (MNXM1364019) + luteolin 7-O-beta-D-glucoside (MNXM733766)
Mass and charge balanced.
Compounds:
- UDP (MNXM1102128; chebi:58223), C9H11N2O12P2, charge -3, SMILES O=C1C=CN([C@@H]2O[C@H](COP(=O)([O-])OP(=O)([O-])[O-])[C@@H](O)[C@H]2O)C(=O)N1
- luteolin-7-O-gentiobioside (MNXM530971; metacycM:CPD-14825), C27H30O16, charge 0, SMILES O=C1C=C(C2=CC=C(O)C(O)=C2)OC2=C1C(O)=CC(O[C@@H]1O[C@H](CO[C@@H]3O[C@H](CO)[C@@H](O)[C@H](O)[C@H]3O)[C@@H](O)[C@H](O)[C@H]1O)=C2
- UDP-alpha-D-glucose (MNXM1364019; chebi:58885), C15H22N2O17P2, charge -2, SMILES O=C1C=CN([C@@H]2O[C@H](COP(=O)([O-])OP(=O)([O-])O[C@H]3O[C@H](CO)[C@@H](O)[C@H](O)[C@H]3O)[C@@H](O)[C@H]2O)C(=O)N1
- luteolin 7-O-beta-D-glucoside (MNXM733766; chebi:77791), C21H19O11, charge -1, SMILES O=C1C=C(C2=CC(O)=C(O)C=C2)OC2=CC(O[C@@H]3O[C@H](CO)[C@@H](O)[C@H](O)[C@H]3O)=CC([O-])=C12
EC numbers: 2.4.1

The same reaction in each source database:
- MetaCyc RXN-13801: UDP-alpha-D-glucose + luteolin 7-O-beta-D-glucoside => luteolin-7-O-gentiobioside + UDP + H+
- ModelSEED rxn43036: UDP-glucose + Luteolin 7-O-glucoside = UDP + luteolin-7-O-gentiobioside
